Srf-myogenin-E12 complex
Organism: Mus musculus
Source: CORUM 5.0

Subunits:
- Myog
- Srf
- Tcf3